7-cyano-7-deazaguanine biosynthesis in Myxococcus xanthus (strain DK1622)

Class: Purine metabolism

Member: 7-cyano-7-deazaguanine synthase, gene queC (MXAN_6417), UniProt Q1CYI2, EC 6.3.4.20
  7-carboxy-7-carbaguanine + NH4(+) + 2 ATP => 7-cyano-7-carbaguanine + 2 AMP + 2 diphosphate + 2 H(+) [RHEA:27982]
  7-carboxy-7-carbaguanine + ATP + H(+) => 7-carboxyadenylyl-7-carbaguanine + diphosphate [RHEA:85175]
  7-carboxyadenylyl-7-carbaguanine + NH4(+) => 7-amido-7-carbaguanine + AMP + 2 H(+) [RHEA:85179]
  7-amido-7-carbaguanine + ATP => 7-iminomethyladenylyl-7-carbaguanine + diphosphate [RHEA:85183]
  7-iminomethyladenylyl-7-carbaguanine => 7-cyano-7-carbaguanine + AMP + H(+) [RHEA:85187]
  Cofactors: Zn(2+)
  Function: Catalyzes the ATP-dependent conversion of 7-carboxy-7-deazaguanine (CDG) to 7-cyano-7-deazaguanine (preQ(0)).
  Evidence for the pathway: by sequence model
